EC 1.1.1.22: UDP-glucose 6-dehydrogenase (BRENDA) (part 3 of 6)
Reaction: UDP-alpha-D-glucose + 2 NAD+ + H2O = UDP-alpha-D-glucuronate + 2 NADH + 2 H+

Ki:
- 0.0000013 mM for phycocyanobilin (substrate UDP-glucose, pH 8.5, 37°C); Homo sapiens [Scoglio 2016]
- 0.0000018 mM for phycocyanobilin (substrate NAD+, pH 8.5, 37°C); Homo sapiens [Scoglio 2016]
- 0.00018 mM for phycocyanin (substrate UDP-glucose, pH 8.5, 37°C); Homo sapiens [Scoglio 2016]
- 0.0005 mM for p-chloromercuribenzoate (pH 8.7, 25°C); Glycine max [Hinterberg 2002]
- 0.0009 mM for phycocyanin (substrate NAD+, pH 8.5, 37°C); Homo sapiens [Scoglio 2016]
- 0.0069 mM for UDP-xylose (pH 7.5, 25°C); Caenorhabditis elegans [Beattie 2019]
- 0.017 mM for UDP-xylose (pH 8.4, 25°C); Saccharum spp. [Turner 2002]
- 0.07 mM for quercetin (with respect to NAD+); Homo sapiens [Hwang 2008]
- 0.083 mM for quercetin (with respect to UDP-glucose); Homo sapiens [Hwang 2008]
- 0.083 mM for UDP-xylose (isoform Ugd2, pH 8.7, 22°C); Arabidopsis thaliana [Klinghammer 2007]
- 0.16 mM for UDP-xylose (isoform Ugd3, pH 8.7, 22°C); Arabidopsis thaliana [Klinghammer 2007]
- 0.22 mM for UDP-xylose (isoform Ugd4, pH 8.7, 22°C); Arabidopsis thaliana [Klinghammer 2007]
- 0.292 mM for UDP-glucuronate (pH 8.4, 25°C); Saccharum spp. [Turner 2002]
- 0.744 mM for gallic acid (with respect to UDP-glucose); Homo sapiens [Hwang 2008]
- 1.804 mM for gallic acid (with respect to NAD+); Homo sapiens [Hwang 2008]

KM:
- KM increase at pH higher than 9.0; Glycine max [Stewart 1999]
- Michaelis-Menten kinetic, cooperative kinetic behavior occurs in the hexameric enzyme; Homo sapiens [Hyde 2013]
- Michaelis-Menten kinetics; Sphingomonas sanxanigenens, Escherichia coli [Wu 2015, Mainprize 2013]
- pH-dependence of Km; Bos taurus [Goldberg 1963]
- 0.006 mM for NAD+ (37°C, pH 10.5); Pyrobaculum islandicum [Satomura 2011]
- 0.00726 mM for UDP-alpha-D-glucose (mutant A136M, Hill coefficient, pH 7.5, 25°C); Homo sapiens [Beattie 2017]
- 0.0076 mM for UDP-alpha-D-glucose (wild-type, K0.5 value, Hill coefficient 1, pH 7.5, 25°C); Homo sapiens [Beattie 2018]
- 0.0092 mM for UDP-glucose (wild-type, pH 7.4, 22°C); Homo sapiens [Easley 2007]
- 0.0094 mM for UDP-alpha-D-glucose (mutant A104L, K0.5 value, Hill coefficient 1, pH 7.5, 25°C); Homo sapiens [Beattie 2018]
- 0.0097 mM for UDP-alpha-D-glucose (wild-type, Hill coefficient 1, pH 7.5, 25°C); Homo sapiens [Beattie 2017]
- 0.011 mM for UDP-glucose (pH 7.4, 22°C); Homo sapiens [Sommer 2004]
- 0.015 mM for UDP-alpha-D-glucose (pH 7.4, 37°C, recombinant His-tagged mutant T325D); Homo sapiens [Hyde 2013]
- 0.015 mM for UDPglucose (pH 9.4); Rattus norvegicus [Reen 1993]
- 0.016 mM for UDP-alpha-D-glucose (wild-type, pH 7.5, 25°C); Homo sapiens [Kadirvelraj 2013]
- 0.017 mM for UDP (wild type enzyme, at pH 8.7 and 25°C); Homo sapiens [Huh 2007]
- 0.017 mM for UDP (wild-type, pH 8.7, 22°C); Homo sapiens [Huh 2007]
- 0.017 mM for UDP-glucose; Homo sapiens [Hwang 2008]
- 0.017 mM for UDP-glucose (pH 8.7, 25°C); Homo sapiens [Huh 2004]
- 0.01703 mM for UDP-glucose (22°C, pH 8.7); Homo sapiens [Huh 2005a]
- 0.0187 mM for UDP-glucose (pH 8.4, 25°C); Saccharum spp. [Turner 2002]
- 0.02 mM for NAD+; Phaseolus vulgaris [Robertson 1996]
- 0.02 mM for UDP-glucose; Burkholderia cenocepacia J2315 [Loutet 2009]
- 0.02 mM for UDP-glucose (wild-type); Streptococcus pyogenes [Ge 2004]
- 0.02 mM for UDPglucose; Streptococcus pyogenes [Campbell 1997]
- 0.021 mM for UDP-alpha-D-glucose (pH 8.8, 25°C); Capra hircus [Banerjee 2011]
- 0.022 mM for UDP-glucose (mutant K339A, pH 7.4, 22°C); Homo sapiens [Easley 2007]
- 0.022 mM for UDP-glucose (pH 8.7, 25°C); Glycine max [Hinterberg 2002]
- 0.025 mM for UDP-alpha-D-glucose (wild-type, pH 8.7, 25°C); Homo sapiens [Sennett 2012]
- 0.034 mM for UDP-alpha-D-glucose (pH 7.4, 37°C, recombinant His-tagged wild-type enzyme); Homo sapiens [Hyde 2013]
- 0.035 mM for UDP-alpha-D-glucose (wild-type, pH 8.7, 25°C); Homo sapiens [Egger 2012]
- 0.035 mM for UDPglucose (pH 8.6); Rattus norvegicus [Reen 1993]
- 0.042 mM for NAD+ (isoform Ugd3, pH 8.7, 22°C); Arabidopsis thaliana [Klinghammer 2007]
- 0.043 mM for NAD+ (isoform Ugd2, pH 8.7, 22°C); Arabidopsis thaliana [Klinghammer 2007]
- 0.044 mM for NAD+ (isoform Ugd4, pH 8.7, 22°C); Arabidopsis thaliana [Klinghammer 2007]
- 0.048 mM for NAD+ (mutant A104L, K0.5 value, Hill coefficient 1, pH 7.5, 25°C); Homo sapiens [Beattie 2018]
- 0.048 mM for UDP-alpha-D-glucose (pH 7.4, 37°C, recombinant His-tagged mutant T325A); Homo sapiens [Hyde 2013]
- 0.05 mM for NAD+; Escherichia coli [Schiller 1973]
- 0.05 mM for UDPglucose; Glycine max [Stewart 1999]
- 0.055 mM for UDP-alpha-D-glucose (Hill coefficient 1, pH 7.5, 25°C); Caenorhabditis elegans [Beattie 2019]
- 0.055 mM for UDP-alpha-D-glucose (mutant E161Q, pH 8.7, 25°C); Homo sapiens [Egger 2012]
- 0.05617 mM for 5-azido-UDP-glucose (22°C, pH 8.7); Homo sapiens [Huh 2005a]
- 0.058 mM for aldehyde intermediate; Streptococcus pyogenes [Ge 2004]
- 0.059 mM for UDP-glucose (mutant T118A); Streptococcus pyogenes [Ge 2004]
- 0.06 mM for NAD+; Streptococcus pyogenes [Campbell 1997]
- 0.06 mM for UDP-glucose (mutant E141Q); Streptococcus pyogenes [Ge 2004]
- 0.065 mM for NAD+ (wild-type); Streptococcus pyogenes [Ge 2004]
- 0.07 mM for NAD+ (pH 8.7, 25°C); Glycine max [Hinterberg 2002]
- 0.0722 mM for NAD+ (pH 8.4, 25°C); Saccharum spp. [Turner 2002]
- 0.0756 mM for UDPglucose (native enzyme); Rattus norvegicus [Sivaswami 1972]
- 0.09 mM for NAD+ (mutant A136M, Hill coefficient, pH 7.5, 25°C); Homo sapiens [Beattie 2017]
- 0.0958 mM for UDP-alpha-D-glucose (pH 8.4, 30°C); Phoma herbarum [Zhou 2011]
- 0.1 mM for NAD+ (mutant E161Q, pH 8.7, 25°C); Homo sapiens [Egger 2012]
- 0.108 mM for UDPglucose; Homo sapiens [Grubb 1993]
- 0.12 mM for UDP-glucose (pH 7.5, 22°C); Pseudomonas aeruginosa [Hung 2007]
- 0.123 mM for UDP-glucose (isoform Ugd2, pH 8.7, 22°C); Arabidopsis thaliana [Klinghammer 2007]
- 0.125 mM for UDP-glucose (mutant E145Q); Streptococcus pyogenes [Ge 2004]
- 0.13 mM for NAD+; Homo sapiens [Hwang 2008]
- 0.132 mM for NAD+ (pH 8.8, 25°C); Capra hircus [Banerjee 2011]
- 0.133 mM for NAD+ (pH 8.7, 25°C); Homo sapiens [Huh 2004]
- 0.133 mM for NAD+ (wild-type, pH 8.7, 22°C); Homo sapiens [Huh 2007]
- 0.135 mM for NAD+ (mutant E141Q); Streptococcus pyogenes [Ge 2004]
- 0.16 mM for NAD+ (50°C, pH 10.5); Pyrobaculum islandicum [Satomura 2011]
- 0.168 mM for NAD+ (pH 8.4, 30°C); Phoma herbarum [Zhou 2011]
- 0.17 mM for NAD+; Homo sapiens, Burkholderia cenocepacia J2315 [Grubb 1993, Loutet 2009]
- 0.171 mM for UDP-glucose (isoform Ugd4, pH 8.7, 22°C); Arabidopsis thaliana [Klinghammer 2007]
- 0.187 mM for NAD+ (mutant E145Q); Streptococcus pyogenes [Ge 2004]
- 0.19 mM for UDP-alpha-D-glucose (pH 8.7, 25°C); Campylobacter jejuni subsp. jejuni [Riegert 2021]
- 0.2 mM for NAD+ (pH 8.7, 22°C); Caenorhabditis elegans [Hwang 2002]
- 0.2 mM for UDP-glucose (pH 8.7, 22°C); Caenorhabditis elegans [Hwang 2002]
- 0.21 mM for NAD+; Burkholderia cenocepacia J2315 [Loutet 2009]
- 0.21 mM for NAD+ (pH 8.7, 25°C); Campylobacter jejuni subsp. jejuni [Riegert 2021]
- 0.23 mM for UDP-alpha-D-glucose (wild-type, pH 8.7, 30°C, Hill-coefficient 0.89); Burkholderia cepacia [Rocha 2011]
- 0.269 mM for UDP-alpha-D-glucose (mutant K94E, pH 7.5, 25°C); Homo sapiens [Kadirvelraj 2013]
- 0.3 mM for NAD+; Xenopus laevis [Vigetti 2006]
- 0.3 mM for UDPglucose; Lilium longiflorum [Davies 1972]
- 0.31 mM for NAD+ (pH 9.5, 37°C, recombinant wild-type enzyme); Escherichia coli [Mainprize 2013]
- 0.32 mM for UDP-alpha-D-glucose (37°C, pH 10.5); Pyrobaculum islandicum [Satomura 2011]
- 0.333 mM for NAD+ (K0.5 value, Hill coefficient 0.8, pH 7.5, 25°C); Caenorhabditis elegans [Beattie 2019]
- 0.335 mM for UDP-glucose (isoform Ugd3, pH 8.7, 22°C); Arabidopsis thaliana [Klinghammer 2007]
- 0.35-0.62 mM for NAD+ (pH 9.5, 37°C, recombinant wild-type enzyme, from different strains); Escherichia coli [Mainprize 2013]
- 0.35-0.62 mM for NAD+ (pH 9.5, 37°C, recombinant wild-type enzyme, with 0.025-1.0 mM ATP); Escherichia coli [Mainprize 2013]
- 0.355 mM for NAD+ (pH 7.4, 22°C); Homo sapiens [Sommer 2004]
- 0.38 mM for NAD+ (pH 8.7, 37°C, recombinant enzyme); Sphingomonas sanxanigenens [Wu 2015]
- 0.38 mM for UDP-glucose (20°C, pH 8, UDPGDH-A); Zea mays [Kaerkoenen 2005]
- 0.384 mM for NAD+ (wild-type, pH 8.7, 25°C); Homo sapiens [Sennett 2012]
- 0.4 mM for NAD+; Lilium longiflorum [Davies 1972]
- 0.4 mM for NAD+ (mutant T118A); Streptococcus pyogenes [Ge 2004]
- 0.4 mM for NAD+ (pH 8.7, 30°C); Sphingomonas elodea [Granja 2007]
- 0.4 mM for UDP-glucose (pH 7.5, 22°C); Pseudomonas aeruginosa [Hung 2007]
- 0.401 mM for NAD+ (mutant A222Q/S233G, pH 8.7, 22°C); Homo sapiens [Huh 2007]
- 0.42 mM for NAD+ (wild-type, pH 7.4, 22°C); Homo sapiens [Easley 2007]
- 0.42 mM for UDP-alpha-D-glucose (50°C, pH 10.5); Pyrobaculum islandicum [Satomura 2011]
- 0.43 mM for NAD+ (pH 9.5, 37°C, recombinant mutant K323A); Escherichia coli [Mainprize 2013]
- 0.47 mM for NAD+ (pH 7.5, 22°C); Pseudomonas aeruginosa [Hung 2007]
- 0.47 mM for UDP-alpha-D-glucose (pH 8.7, 37°C, recombinant enzyme); Sphingomonas sanxanigenens [Wu 2015]
- 0.5 mM for NAD+ (pH 9.5, 37°C, recombinant mutant Y71F); Escherichia coli [Mainprize 2013]
- 0.53 mM for NAD+ (mutant K339A, pH 7.4, 22°C); Homo sapiens [Easley 2007]
- 0.53 mM for NAD+ (wild-type, pH 8.7, 30°C, Hill-coefficient 1.5); Burkholderia cepacia [Rocha 2011]
- 0.646 mM for NAD+ (pH 7.4, 37°C, recombinant His-tagged wild-type enzyme); Homo sapiens [Hyde 2013]
- 0.69 mM for NAD+ (70°C, pH 10.5); Pyrobaculum islandicum [Satomura 2011]
- 0.7 mM for NAD+ (wild-type, pH 8.7, 25°C); Homo sapiens [Egger 2012]
- 0.78 mM for NAD+ (wild-type, Hill coefficient 0.73, pH 7.5, 25°C); Homo sapiens [Beattie 2017]
- 0.87 mM for UDP-glucose (pH 8.7, 30°C); Sphingomonas elodea [Granja 2007]
- 0.897 mM for NAD+ (pH 7.4, 37°C, recombinant His-tagged mutant T325A); Homo sapiens [Hyde 2013]
- 0.9 mM for UDP-glucose; Xenopus laevis [Vigetti 2006]
- 0.942 mM for NAD+ (wild-type, pH 7.5, 25°C, Hill coefficient 0.74); Homo sapiens [Kadirvelraj 2013]
- 0.95 mM for UDP-glucose (20°C, pH 8, UDPGDH-B); Zea mays [Kaerkoenen 2005]
- 0.98 mM for UDP (mutant A222Q/S233G, pH 8.7, 22°C); Homo sapiens [Huh 2007]
- 0.98 mM for UDP (mutant enzyme A222Q/S233G, at pH 8.7 and 25°C); Homo sapiens [Huh 2007]
- 1 mM for UDPglucose; Escherichia coli [Schiller 1973]
- 1 mM for UDPglucose (dissociated enzyme); Rattus norvegicus [Sivaswami 1972]
- 1.084 mM for NAD+ (pH 7.4, 37°C, recombinant His-tagged mutant T325D); Homo sapiens [Hyde 2013]
- 1.16 mM for NAD+ (wild-type, K0.5 value, Hill coefficient 0.69, pH 7.5, 25°C); Homo sapiens [Beattie 2018]
- 1.28 mM for UDP-alpha-D-glucose (70°C, pH 10.5); Pyrobaculum islandicum [Satomura 2011]
- 1.5 mM for UDP-glucose (mutant K339A, pH 7.4, 22°C); Homo sapiens [Easley 2007]
- 1.99 mM for NAD+ (pH 7.5, 22°C); Pseudomonas aeruginosa [Hung 2007]
- 2.1 mM for NAD+ (mutant K339A, pH 7.4, 22°C); Homo sapiens [Easley 2007]
- 2.21 mM for UDP-alpha-D-glucose (mutant K94E, pH 8.7, 25°C); Homo sapiens [Sennett 2012]
- 2.92 mM for NAD+ (mutant K94E, pH 7.5, 25°C); Homo sapiens [Kadirvelraj 2013]
- 5.5 mM for UDPglucose; Phaseolus vulgaris [Robertson 1996]
- 6.3 mM for NAD+ (mutant K94E, pH 8.7, 25°C); Homo sapiens [Sennett 2012]
- 6.6 mM for UDPglucose; Escherichia coli [Sieberth 1995]
- 8.4 mM for UDPglucose (recombinant glutathione-S-transferase fusion protein); Escherichia coli [Sieberth 1995]

kcat:
- 0.0014 s-1 for UDP-alpha-D-glucose (mutant E161Q, pH 8.7, 25°C); Homo sapiens [Egger 2012]
- 0.012 s-1 for UDP-alpha-D-glucose (mutant K94E, pH 7.5, 25°C); Homo sapiens [Kadirvelraj 2013]
- 0.02 s-1 for NAD+ (mutant K94E, pH 8.7, 25°C); Homo sapiens [Sennett 2012]
- 0.02 s-1 for UDP-alpha-D-glucose (mutant K94E, pH 8.7, 25°C); Homo sapiens [Sennett 2012]
- 0.055 s-1 for NAD+ (mutant K94E, pH 7.5, 25°C); Homo sapiens [Kadirvelraj 2013]
- 0.117 s-1 for UDPglucose; Streptococcus pyogenes [Campbell 1997]
- 0.127 s-1 for UDP-glucose; Burkholderia cenocepacia J2315 [Loutet 2009]
- 0.133 s-1 for UDP-glucose; Burkholderia cenocepacia J2315 [Loutet 2009]
- 0.154 s-1 for NAD+; Burkholderia cenocepacia J2315 [Loutet 2009]
- 0.156 s-1 for NAD+; Burkholderia cenocepacia J2315 [Loutet 2009]
- 0.24 s-1 for UDP-glucose (pH 7.5, 22°C); Pseudomonas aeruginosa [Hung 2007]
- 0.37 s-1 for NAD+ (pH 7.5, 22°C); Pseudomonas aeruginosa [Hung 2007]
- 0.55 s-1 for UDP-alpha-D-glucose (wild-type, pH 7.5, 25°C); Homo sapiens [Beattie 2017]
- 0.59 s-1 for UDP-alpha-D-glucose (wild-type, pH 7.5, 25°C); Homo sapiens [Beattie 2018]
- 0.73 s-1 for UDP-alpha-D-glucose (mutant A136M, pH 7.5, 25°C); Homo sapiens [Beattie 2017]
- 0.76 s-1 for NAD+ (wild-type, pH 7.5, 25°C); Homo sapiens [Beattie 2017]
- 0.79 s-1 for NAD+ (mutant A104L, pH 7.5, 25°C); Homo sapiens [Beattie 2018]
- 0.8 s-1 for NAD+ (pH 8.7, 25°C); Campylobacter jejuni subsp. jejuni [Riegert 2021]
- 0.81 s-1 for UDP-glucose (pH 7.5, 22°C); Pseudomonas aeruginosa [Hung 2007]
- 0.82 s-1 for UDP-alpha-D-glucose (mutant A104L, pH 7.5, 25°C); Homo sapiens [Beattie 2018]
- 0.83 s-1 for NAD+ (mutant A136M, pH 7.5, 25°C); Homo sapiens [Beattie 2017]
- 0.85 s-1 for UDP-alpha-D-glucose (wild-type, pH 8.7, 25°C); Homo sapiens [Egger 2012]
- 0.94 s-1 for NAD+ (wild-type, pH 7.5, 25°C); Homo sapiens [Beattie 2018]
- 1.1 s-1 for UDP-alpha-D-glucose (pH 8.7, 25°C); Campylobacter jejuni subsp. jejuni [Riegert 2021]
- 1.17 s-1 for UDP-glucose (isoform Ugd4, pH 8.7, 22°C); Arabidopsis thaliana [Klinghammer 2007]
- 1.23 s-1 for UDP-alpha-D-glucose (pH 7.5, 25°C); Caenorhabditis elegans [Beattie 2019]
- 1.4 s-1 for UDP-alpha-D-glucose (wild-type, pH 7.5, 25°C); Homo sapiens [Kadirvelraj 2013]
- 1.7 s-1 for NAD+ (Hill coefficient 0.8, pH 7.5, 25°C); Caenorhabditis elegans [Beattie 2019]
- 1.8 s-1 for NAD+ (wild-type, pH 7.5, 25°C, Hill coefficient 0.74); Homo sapiens [Kadirvelraj 2013]
- 1.9 s-1 for aldehyde intermediate; Streptococcus pyogenes [Ge 2004]
- 1.92 s-1 for UDP-glucose (isoform Ugd2, pH 8.7, 22°C); Arabidopsis thaliana [Klinghammer 2007]
- 105 s-1 for UDP (wild-type, pH 8.7, 22°C); Homo sapiens [Huh 2007]
- 2.35 s-1 for NAD+ (pH 7.5, 22°C); Pseudomonas aeruginosa [Hung 2007]
- 2.53 s-1 for UDP-glucose (isoform Ugd3, pH 8.7, 22°C); Arabidopsis thaliana [Klinghammer 2007]
- 2.7 s-1 for NAD+ (pH 9.5, 37°C, recombinant mutant K323A); Escherichia coli [Mainprize 2013]
- 3.2 s-1 for UDP-alpha-D-glucose (wild-type, pH 8.7, 25°C); Homo sapiens [Sennett 2012]
- 4.2 s-1 for NAD+ (pH 9.5, 37°C, recombinant wild-type enzyme); Escherichia coli [Mainprize 2013]
- 4.4 s-1 for NAD+ (wild-type, pH 8.7, 25°C); Homo sapiens [Sennett 2012]
- 5.4-7.1 s-1 for NAD+ (pH 9.5, 37°C, recombinant wild-type enzyme, from different strains); Escherichia coli [Mainprize 2013]
- 50.2 s-1 for NAD+ (pH 8.7, 37°C, recombinant enzyme); Sphingomonas sanxanigenens [Wu 2015]
- 56.2 s-1 for NAD+ (pH 9.5, 37°C, recombinant wild-type enzyme, with 0.025-1.0 mM ATP); Escherichia coli [Mainprize 2013]
- 57.9 s-1 for UDP-alpha-D-glucose (pH 8.7, 37°C, recombinant enzyme); Sphingomonas sanxanigenens [Wu 2015]
- 6.7 s-1 for NAD+ (wild-type, pH 8.7, 30°C); Burkholderia cepacia [Rocha 2011]
- 6.9 s-1 for UDP-alpha-D-glucose (wild-type, pH 8.7, 30°C); Burkholderia cepacia [Rocha 2011]
- 7.3 s-1 for NAD+ (pH 9.5, 37°C, recombinant mutant Y71F); Escherichia coli [Mainprize 2013]
- 7.6 s-1 for NAD+ (pH 8.7, 30°C); Sphingomonas elodea [Granja 2007]
- 8.73 s-1 for UDP-glucose (pH 8.7, 30°C); Sphingomonas elodea [Granja 2007]
- 97 s-1 for UDP (mutant A222Q/S233G, pH 8.7, 22°C); Homo sapiens [Huh 2007]

kcat/KM:
- 0.014 mM-1 s-1 for NAD+ (mutant E161Q, pH 8.7, 25°C); Homo sapiens [Egger 2012]
- 0.025 mM-1 s-1 for UDP-alpha-D-glucose (mutant E161Q, pH 8.7, 25°C); Homo sapiens [Egger 2012]
- 1.2 mM-1 s-1 for NAD+ (wild-type, pH 8.7, 25°C); Homo sapiens [Egger 2012]
- 2.05 mM-1 s-1 for UDP-alpha-D-glucose (pH 8.7, 37°C, recombinant enzyme); Sphingomonas sanxanigenens [Wu 2015]
- 2.2 mM-1 s-1 for NAD+ (pH 8.7, 37°C, recombinant enzyme); Sphingomonas sanxanigenens [Wu 2015]
- 24 mM-1 s-1 for UDP-alpha-D-glucose (wild-type, pH 8.7, 25°C); Homo sapiens [Egger 2012]
- 4.2 mM-1 s-1 for UDP-alpha-D-glucose (pH 8.7, 25°C); Campylobacter jejuni subsp. jejuni [Riegert 2021]
- 4.8 mM-1 s-1 for NAD+ (pH 8.7, 25°C); Campylobacter jejuni subsp. jejuni [Riegert 2021]

Specific activity:
- 14.0, 1 unit is defined as the amount of enzyme required to produce 0.0002 mM of NADH per min at 30°C; Papiliotrema laurentii [Ankel 1966]
- 0.00000143 µmol/min/mg (purified dodecameric enzyme, pH 9.2, temperature not specified in the publication); Halobacterium salinarum [Kandiba 2016]
- 0.000031 µmol/min/mg (mutant D280N, pH 7.4, 22°C); Homo sapiens [Easley 2007]
- 0.00022 µmol/min/mg (mutant K276A, pH 7.4, 22°C); Homo sapiens [Easley 2007]
- 0.0004 µmol/min/mg (mutant K220H, pH 7.4, 22°C); Homo sapiens [Easley 2007]
- 0.00041 µmol/min/mg (mutant K220R, pH 7.4, 22°C); Homo sapiens [Easley 2007]
- 0.00051 µmol/min/mg (lysates of cells treated with 0.3 mM gallic acid); Homo sapiens [Hwang 2008]
- 0.00061 µmol/min/mg (lysates of cells treated with 0.3 mM quercetin); Homo sapiens [Hwang 2008]
- 0.0015 µmol/min/mg (control lysates); Homo sapiens [Hwang 2008]
- 0.00247 µmol/min/mg (mutant K279A, pH 7.4, 22°C); Homo sapiens [Easley 2007]
- 0.0027 µmol/min/mg (mutant K276S, pH 7.4, 22°C); Homo sapiens [Easley 2007]
- 0.0029 µmol/min/mg (mutant K220A, pH 7.4, 22°C); Homo sapiens [Easley 2007]
- 0.00299 µmol/min/mg; Nicotiana tabacum [Bindschedler 2005]
- 0.41 µmol/min/mg (mutant D280E, pH 7.4, 22°C); Homo sapiens [Easley 2007]
- 0.69 µmol/min/mg (wild-type, 22°C, pH 7.4); Homo sapiens [Easley 2007]
- 0.74 µmol/min/mg (mutant K339A, pH 7.4, 22°C); Homo sapiens [Easley 2007]
- 1.5 µmol/min/mg (recombinant and purified); Streptococcus pyogenes [Campbell 1997]
- 2.17 µmol/min/mg (pH 8.4, 25°C); Saccharum spp. [Turner 2002]
- 27.17 µmol/min/mg (purified 390fold); Phaseolus vulgaris [Robertson 1996]
- 342.9 µmol/min/mg (pH 8.8, 25°C); Capra hircus [Banerjee 2011]

Function:
- Sequence and structure comparison of UDP-glucose dehydrogenase AglM from Haloferax volcanii and VNG1048G from Halobacterium salinarum, homology modelling, overview; Haloferax volcanii [Kandiba 2016]
- dysregulated expression of UGDH can promote the development of androgen independent tumor cell growth by increasing available levels of intracellular androgen. UGDH activity is the rate limiting factor in solubilization of excess androgen from prostate tumor cells, overview; Homo sapiens [Wei 2009]
- enzyme Ugd from Escherichia coli K-12 can functionally replace enzyme Ugd from Escherichia coli serotype K30 in biosynthesis of K30 capsular polysaccharide; Escherichia coli [Mainprize 2013]
- mutation in either ugd leads to activation of RpoE, an extracytoplasmic function sigma factor that is activated by protein misfolding and alterations in cell surface structure in other bacteria. Activation of RpoE or RpoE overexpression causes inhibition of FlhDC and hemolysin expression; Proteus mirabilis [Jiang 2010]
- surface-exposed residues in homology models of the UDP-glucose dehydrogenase reveals the more acidic and less basic VNG1048G surface, explaining the salt-dependence of the Halobacterium salinarum enzyme. Sequence and structure comparison of UDP-glucose dehydrogenase AglM from Haloferax volcanii and VNG1048G from Halobacterium salinarum, homology modelling, overview; Halobacterium salinarum [Kandiba 2016]
- the active site of UgdG bound to UDP-Glc and coenzyme NADH contains 6 highly conserved residues: Thr122, Glu151, Lys207, Asn211, Cys263 and Asp267. Residue Cys263 is a clear candidate for the catalytic nucleophile of the reaction. Tyr10 plays a catalytic role in the final hydrolysis of UDP-Glc; Sphingomonas sanxanigenens [Wu 2015]
- evolution (the N- and C-terminal domains of UgdG share structural features with ancient mitochondrial ribonucleases named MAR. MARs are present in lower eukaryotic microorganisms, have a Rossmannoid-fold and belong to the isochorismatase superfamily); Sphingomonas elodea [Barbas 2013]
- evolution (the enzyme belongs to the the UGDH family of proteins); Sphingomonas sanxanigenens [Wu 2015]
- malfunction (Haloferax volcanii cells deleted of HVO_1531 present a modified S-layer); Haloferax volcanii [Yurist-Doutsch 2010]
- malfunction (mutant dimeric species of UGDH have reduced activity in vitro and in supporting hyaluronan production by cultured cells. The purified enzymes reveal a significant decrease in the enzymatic activity of the obligate dimer and hexamer mutants. Both T325A and T325D mutants were significantly less efficient in promoting downstream hyaluronan production by HEK293 cells); Homo sapiens [Hyde 2013]
- metabolism (enzyme displays a NAD+-dependent SN2 mechanism. The first oxidation involves the nucleophilic addition of the essential Cys residue. The acceptor of C6-OH of UDP-glucose is an ordered H2O molecule. The second NADH is released after hydrolysis of the thioester intermediate); Streptococcus equi subsp. zooepidemicus [Chen 2019]
- metabolism (in the Haloferax volcanii archaeal glycosylation pathway, Agl, responsible for the assembly and attachment of an Asn-linked pentasaccharide, enzyme AglM acts as a UDP-glucose dehydrogenase, converting UDP-glucose into UDP-glucuronic acid); Haloferax volcanii [Kandiba 2016]
- metabolism (the enzyme participates in sucrose/polysaccharide metabolism and cell wall biosynthesis); Larix gmelinii [Li 2017]
- physiological function (UDP-glucose dehydrogenase Ugd2 is involved in building capsular polysaccharides K20 and K21. The K20 and K21 capsular polysaccharides include GlcpA produced by Ugd2 and D-galactose with an (R)-configured 4,6-pyruvic acid acetal added by Prt2. The first sugar in the tetrasaccharide K units is 2-acetamido-4-amino-2,4,6-trideoxy-D-glucose (D-QuipNAc4N) that carries a 4-N-[(S)-3-hydroxybutanoyl] group in some K units and a 4-N-acetyl group in the others); Acinetobacter baumannii [Kasimova 2018]
- physiological function (UDP-glucose dehydrogenase activity and optimal downstream cellular function require dynamic reorganization at the dimer-dimer subunit interfaces); Homo sapiens [Hyde 2013]
- physiological function (UGDH oxidizes UDP-glucose to UDP-glucuronate, an essential precursor for production of hyaluronan, proteoglycans, and xenobiotic glucuronides. High levels of hyaluronan turnover in prostate cancer are correlated with aggressive progression. UGDH expression is high in the normal prostate even though hyaluronan accumulation is virtually undetectable. The enzyme's common role in the prostate may be to provide precursors for glucuronosyltransferase enzymes, which inactivate and solubilize androgens by glucuronidation. Androgen dependence of UGDH, glucuronosyltransferase, and hyaluronan synthase expression, overview); Homo sapiens [Wei 2009]
- physiological function (enzyme AglM can be functionally replaced by another UDP-glucose dehydrogenase, VNG1048G, in vivo); Haloferax volcanii [Kandiba 2016]
- physiological function (enzyme VNG1048G can functionally replace another UDP-glucose dehydrogenase AglM in vivo. In Halobacterium salinarum, where glycoproteins are modified by an N-linked glycan of similar composition, gene VNG1048G is not only found within a cluster of N-glycosylation-related genes reminiscent of the genomic region surrounding its Haloferax volcanii counterpart AglM but can also functionally replace gene aglM in a Haloferax volcanii strain lacking the gene); Halobacterium salinarum [Kandiba 2016]
- physiological function (enzyme displays hysteresis, observed as a lag in progress curves, and is sensitive to product inhibition during the lag. The inhibition results in a systematic decrease in steady-state velocity and makes the lag appear to have a second-order dependence on enzyme concentration.The lag is in fact due to a substrate and cofactor-induced isomerization of the enzyme. The cofactor binds to the enzyme:substrate complex with negative cooperativity, suggesting that the isomerization may be related to the formation of an asymmetric enzyme complex. The hysteresis may be the consequence of a functional adaptation, by slowing the response of the enzyme to sudden increases in the flux of substrate, the other biochemical pathways that use this important metabolite will have a competitive edge); Homo sapiens [Kadirvelraj 2013]
- physiological function (enzyme is involved in capsular polysaccharide biosynthesis); Campylobacter jejuni subsp. jejuni [Riegert 2021]
- physiological function (in Escherichia coli K-12, Ugd is important for biosynthesis of the environmentally regulated exopolysaccharide known as colanic acid, whereas in other Escherichia coli isolates, the same enzyme is required for production of the constitutive group 1 capsular polysaccharides, which act as virulence determinants); Escherichia coli [Mainprize 2013]
- physiological function (in Escherichia coli serotype K30, the enzyme is required for production of the constitutive group 1 capsular polysaccharides, which act as virulence determinants); Escherichia coli [Mainprize 2013]
- physiological function (in breast cancer cells, depletion of the hyaluronic acid precursor UDP-glucuronic acid is sufficient to inhibit several mesenchymal-like properties including cellular invasion and colony formation in vitro, as well as tumor growth and metastasis in vivo. Depletion of UDP-glucuronic acid alters the expression of PPAR-gamma target genes and increases PPAR-gamma DNA binding activity); Homo sapiens [Arnold 2020]

References:
[Schiller 1973] Schiller, J.G.; Bowser, A.M.; Feingold, D.S. Partial purification and properties of UDPG dehydrogenase from Escherichia coli (1973), Biochim. Biophys. Acta, 293, 1-10.
[Davies 1972] Davies, M.D.; Dickinson, D.B. Properties of uridine diphosphoglucose dehydrogenase from pollen of Lilium longiflorum (1972), Arch. Biochem. Biophys., 152, 53-61.
[Sivaswami 1972] Sivaswami, A.; Kelkar, S.M.; Nadkarni, G.B. Uridine diphosphoglucose dehydrogenase from rat liver: purification and effect of pH on regulatory properties (1972), Biochim. Biophys. Acta, 276, 43-52.
[Ankel 1966] Ankel, H.; Ankel, E.; Feingold, D.S. Biosynthesis of uridine diphosphate D-xylose. 3. Uridine diphosphate D-glucose dehydrogenase of Cryptococcus laurentii (1966), Biochemistry, 5, 1864-1869.
[Goldberg 1963] Goldberg, N.D.; Dahl, J.L.; Parks, R.E.; J. Biol. Chem. 238, 3109-3114 (1963) pH dependence of the reactions with the 5-fluorouracil and 6-azauracil analogues of uridine diphosphate glucose
[Campbell 1997] Campbell, R.E.; Sala, R.F.; van de Rijn, I.; Tanner, M.E. Properties and kinetic analysis of UDP-glucose dehydrogenase from group A streptococci (1997), J. Biol. Chem., 272, 3416-3422.
[Robertson 1996] Robertson, D.; Smith, C; Bolwell, G.P. Inducible UDP-glucose dehydrogenase from french bean (Phaseolus vulgaris L.) locates to vascular tissue and has alcohol dehydrogenase activity (1996), Biochem. J., 313, 311-317.
[Reen 1993] Reen, R.K.; Jamwal, D.S.; Taneja, S.C.; Koul, J.L.; Dubey, R.K.; Wiebel, F.J.; Singh, J. Impairment of UDP-glucose dehydrogenase and glucuronidation activities in liver and small intestine of rat and guinea pig in vitro by piperine (1993), Biochem. Pharmacol., 46, 229-238.
[Grubb 1993] Grubb, M.F.; Kasofsky, J.; Strong, J.; Anderson, L.W.; Cysyk, R.L. Serum stimulation of UDP-glucose dehydrogenase activity in swiss 3T3 fibroblasts (1993), Biochem. Mol. Biol. Int., 30, 819-827.
[Sieberth 1995] Sieberth, V.; Rigg, G.P.; Roberts, I.S.; Jann, K. Expression and characterization of UDPGlc dehydrogenase (Kfid), which is encoded in the type-specific region 2 of the Escherichia coli K5 capsule genes (1995), J. Bacteriol., 177, 4562-4565.
[Stewart 1999] Stewart, D.C.; Copeland, L. Kinetic properties of UDP-glucose dehydrogenase from soybean nodules (1999), Plant Sci., 147, 119-125.
[Turner 2002] Turner, W.; Botha, F.C. Purification and kinetic properties of UDP-glucose dehydrogenase from sugarcane (2002), Arch. Biochem. Biophys., 407, 209-216.
[Ge 2004] Ge, X.; Penney, L.C.; van de Rijn, I.; Tanner, M.E. Active site residues and mechanism of UDP-glucose dehydrogenase (2004), Eur. J. Biochem., 271, 14-22.
[Sommer 2004] Sommer, B.J.; Barycki, J.J.; Simpson, M.A. Characterization of human UDP-glucose dehydrogenase. CYS-276 is required for the second of two successive oxidations (2004), J. Biol. Chem., 279, 23590-23596.
[Huh 2004] Huh, J.W.; Yoon, H.Y.; Lee, H.J.; Choi, W.B.; Yang, S.J.; Cho, S.W. Importance of Gly-13 for the coenzyme binding of human UDP-glucose dehydrogenase (2004), J. Biol. Chem., 279, 37491-37498.
[Hinterberg 2002] Hinterberg, B.; Klos, C.; Tenhaken, R. Recombinant UDP-glucose dehydrogenase from soybean (2002), Plant Physiol. Biochem., 40, 1011-1017.
[Hwang 2002] Hwang, H.Y.; Horvitz, H.R. The Caenorhabditis elegans vulval morphogenesis gene sqv-4 encodes a UDP-glucose dehydrogenase that is temporally and spatially regulated (2002), Proc. Natl. Acad. Sci. USA, 99, 14224-14229.
[Bindschedler 2005] Bindschedler, L.V.; Wheatley, E.; Gay, E.; Cole, J.; Cottage, A.; Bolwell, G.P. Characterisation and expression of the pathway from UDP-glucose to UDP-xylose in differentiating tobacco tissue (2005), Plant Mol. Biol., 57, 285-301.
[Kaerkoenen 2005] Kaerkoenen, A.; Murigneux, A.; Martinant, J.P.; Pepey, E.; Tatout, C.; Dudley, B.J.; Fry, S.C. UDP-glucose dehydrogenases of maize: a role in cell wall pentose biosynthesis (2005), Biochem. J., 391, 409-415.
[Huh 2005a] Huh, J.W.; Lee, H.J.; Choi, M.M.; Yang, S.J.; Yoon, S.Y.; Kim, D.W.; Kim, S.Y.; Choi, S.Y.; Cho, S.W. Identification of a UDP-glucose-binding site of human UDP-glucose dehydrogenase by photoaffinity labeling and cassette mutagenesis (2005), Bioconjug. Chem., 16, 710-716.
[Vigetti 2006] Vigetti, D.; Ori, M.; Viola, M.; Genasetti, A.; Karousou, E.; Rizzi, M.; Pallotti, F.; Nardi, I.; Hascall, V.C.; De Luca, G.; Passi, A. Molecular cloning and characterization of UDP-glucose dehydrogenase from the amphibian Xenopus laevis and its involvement in hyaluronan synthesis (2006), J. Biol. Chem., 281, 8254-8263.
[Granja 2007] Granja, A.T.; Popescu, A.; Marques, A.R.; Sa-Correia, I.; Fialho, A.M. Biochemical characterization and phylogenetic analysis of UDP-glucose dehydrogenase from the gellan gum producer Sphingomonas elodea ATCC 31461 (2007), Appl. Microbiol. Biotechnol., 76, 1319-1327.
[Easley 2007] Easley, K.E.; Sommer, B.J.; Boanca, G.; Barycki, J.J.; Simpson, M.A. Characterization of human UDP-glucose dehydrogenase reveals critical catalytic roles for lysine 220 and aspartate 280 (2007), Biochemistry, 46, 369-378.
[Huh 2007] Huh, J.W.; Yang, S.J.; Hwang, E.Y.; Choi, M.M.; Lee, H.J.; Kim, E.A.; Choi, S.Y.; Choi, J.; Hong, H.N.; Cho, S.W. Alteration of the quaternary structure of human UDP-glucose dehydrogenase by a double mutation (2007), J. Biochem. Mol. Biol., 40, 690-696.
[Hung 2007] Hung, R.J.; Chien, H.S.; Lin, R.Z.; Lin, C.T.; Vatsyayan, J.; Peng, H.L.; Chang, H.Y. Comparative analysis of two UDP-glucose dehydrogenases in Pseudomonas aeruginosa PAO1 (2007), J. Biol. Chem., 282, 17738-17748.
[Klinghammer 2007] Klinghammer, M.; Tenhaken, R. Genome-wide analysis of the UDP-glucose dehydrogenase gene family in Arabidopsis, a key enzyme for matrix polysaccharides in cell walls (2007), J. Exp. Bot., 58, 3609-3621.
[Hwang 2008] Hwang, E.Y.; Huh, J.W.; Choi, M.M.; Choi, S.Y.; Hong, H.N.; Cho, S.W. Inhibitory effects of gallic acid and quercetin on UDP-glucose dehydrogenase activity (2008), FEBS Lett., 582, 3793-3797.
[Loutet 2009] Loutet, S.A.; Bartholdson, S.J.; Govan, J.R.; Campopiano, D.J.; Valvano, M.A. Contributions of two UDP-glucose dehydrogenases to viability and polymyxin B resistance of Burkholderia cenocepacia (2009), Microbiology, 155, 2029-2039.
[Jiang 2010] Jiang, S.S.; Lin, T.Y.; Wang, W.B.; Liu, M.C.; Hsueh, P.R.; Liaw, S.J. Characterization of UDP-glucose dehydrogenase and UDP-glucose pyrophosphorylase mutants of Proteus mirabilis: defectiveness in polymyxin B resistance, swarming, and virulence (2010), Antimicrob. Agents Chemother., 54, 2000-2009.
[Wei 2009] Wei, Q.; Galbenus, R.; Raza, A.; Cerny, R.L.; Simpson, M.A.; Cancer Res. 69, 2332-2339 (2009) Androgen-stimulated UDP-glucose dehydrogenase expression limits prostate androgen availability without impacting hyaluronan levels
[Satomura 2011] Satomura, T.; Kusumi, K.; Ohshima, T.; Sakuraba, H. Identification and characterization of UDP-glucose dehydrogenase from the hyperthermophilic archaon, Pyrobaculum islandicum (2011), Biosci. Biotechnol. Biochem., 75, 2049-2051.
[Sennett 2012] Sennett, N.C.; Kadirvelraj, R.; Wood, Z.A. Cofactor binding triggers a molecular switch to allosterically activate human UDP-alpha-D-glucose 6-dehydrogenase (2012), Biochemistry, 51, 9364-9374.
[Kadirvelraj 2013] Kadirvelraj, R.; Sennett, N.C.; Custer, G.S.; Phillips, R.S.; Wood, Z.A. Hysteresis and negative cooperativity in human UDP-glucose dehydrogenase (2013), Biochemistry, 52, 1456-1465.
[Rocha 2011] Rocha, J.; Popescu, A.O.; Borges, P.; Mil-Homens, D.; Moreira, L.M.; Sa-Correia, I.; Fialho, A.M.; Frazao, C. Structure of Burkholderia cepacia UDP-glucose dehydrogenase (UGD) BceC and role of Tyr10 in final hydrolysis of UGD thioester intermediate (2011), J. Bacteriol., 193, 3978-3987.
[Egger 2012] Egger, S.; Chaikuad, A.; Klimacek, M.; Kavanagh, K.L.; Oppermann, U.; Nidetzky, B. Structural and kinetic evidence that catalytic reaction of human UDP-glucose 6-dehydrogenase involves covalent thiohemiacetal and thioester enzyme intermediates (2012), J. Biol. Chem., 287, 2119-2129.
[Banerjee 2011] Banerjee, N.; Bhattacharyya, D. UDP-glucose dehydrogenase from Capra hircus liver: Purification, partial characterization and evaluation as a coupling enzyme in UDP-galactose 4-epimerase assay (2011), J. Mol. Catal. B, 68, 37-43.
[Zhou 2011] Zhou, T.; Song, Y.; Feng, M.; Tan, R. Cloning, expression and biochemical characterization of UDP-glucose 6-dehydrogenase, a key enzyme in the biosynthesis of an anti-tumor polysaccharide from the marine fungus Phoma herbarum YS4108 (2011), Process Biochem., 46, 2263-2268.
[Yurist-Doutsch 2010] Yurist-Doutsch, S.; Magidovich, H.; Ventura, V.V.; Hitchen, P.G.; Dell, A.; Eichler, J. N-glycosylation in Archaea: on the coordinated actions of Haloferax volcanii AglF and AglM (2010), Mol. Microbiol., 75, 1047-1058.
[Wu 2015] Wu, M.; Huang, H.; Li, G.; Zhou, J.; Ma, T. Biochemical characterization and functional analysis of Udp-glucose dehydrogenase, in the synthesis of biopolymer Ss from Sphingomonas sanxanigenens NX02 (2015), Appl. Biochem. Microbiol., 51, 27-33.
[Barbas 2013] Barbas, A.; Popescu, A.; Frazao, C.; Arraiano, C.; Fialho, A. Rossmann-fold motifs can confer multiple functions to metabolic enzymes: RNA binding and ribonuclease activity of a UDP-glucose dehydrogenase (2013), Biochem. Biophys. Res. Commun., 430, 218-224.
[Li 2017] Li, N.; Chen, L.; Li, X.; Li, Q.; Zhang, W.; Takechi, K.; Takano, H.; Lin, X. Overexpression of UDP-glucose dehydrogenase from Larix gmelinii enhances growth and cold tolerance in transgenic Arabidopsis thaliana (2017), Biol. Plant., 61, 95-105.
[Mainprize 2013] Mainprize, I.L.; Bean, J.D.; Bouwman, C.; Kimber, M.S.; Whitfield, C.; J. Biol. Chem. 288, 23064-23074 (2013) The UDP-glucose dehydrogenase of Escherichia coli K-12 displays substrate inhibition by NAD that is relieved by nucleotide triphosphates
[Hyde 2013] Hyde, A.S.; Thelen, A.M.; Barycki, J.J.; Simpson, M.A. UDP-glucose dehydrogenase activity and optimal downstream cellular function require dynamic reorganization at the dimer-dimer subunit interfaces (2013), J. Biol. Chem., 288, 35049-35057.
[Kandiba 2016] Kandiba, L.; Eichler, J. AglM and VNG1048G, two haloarchaeal UDP-glucose dehydrogenases, show different salt-related behaviors (2016), Life, 6, pii: E31.
[Beattie 2019] Beattie, N.R.; Keul, N.D.; Hicks Sirmans, T.N.; McDonald, W.E.; Talmadge, T.M.; Taujale, R.; Kannan, N.; Wood, Z.A. Conservation of atypical allostery in C. elegans UDP-glucose dehydrogenase (2019), ACS omega, 4, 16318-16329 .
[Beattie 2017] Beattie, N.; Keul, N.; Sidlo, A.; Wood, Z. Allostery and hysteresis are coupled in human UDP-glucose dehydrogenase (2017), Biochemistry, 56, 202-211 .
[Beattie 2018] Beattie, N.R.; Pioso, B.J.; Sidlo, A.M.; Keul, N.D.; Wood, Z.A. Hysteresis and allostery in human UDP-glucose dehydrogenase require a flexible protein core (2018), Biochemistry, 57, 6848-6859 .
[Riegert 2021] Riegert, A.; Raushel, F. Functional and structural characterization of the UDP-glucose dehydrogenase involved in capsular polysaccharide biosynthesis from Campylobacter jejuni (2021), Biochemistry, 60, 725-734 .
[Kasimova 2018] Kasimova, A.; Kenyon, J.; Arbatsky, N.; Shashkov, A.; Popova, A.; Shneider, M.; Knirel, Y.; Hall, R. Acinetobacter baumannii K20 and K21 capsular polysaccharide structures establish roles for UDP-glucose dehydrogenase Ugd2, pyruvyl transferase Ptr2 and two glycosyltransferases (2018), Glycobiology, 28, 876-884 .
[Chen 2019] Chen, J.; Yu, Y.; Gao, J.; Yang, S. UDP-glucose dehydrogenase The first-step oxidation is an NAD+-dependent bimolecular nucleophilic substitution reaction (SN2) (2019), Int. J. Biol. Sci., 15, 341-350 .
[Scoglio 2016] Scoglio, S.; Lo Curcio, V.; Catalani, S.; Palma, F.; Battistelli, S.; Benedetti, S. Inhibitory effects of Aphanizomenon flos-aquae constituents on human UDP-glucose dehydrogenase activity (2016), J. Enzyme Inhib. Med. Chem., 31, 1492-1497 .
[Arnold 2020] Arnold, J.M.; Gu, F.; Ambati, C.R.; Rasaily, U.; Ramirez-Pena, E.; Joseph, R.; Manikkam, M.; San Martin, R.; Charles, C.; Pan, Y.; Chatterjee, S.S.; Den Hollander, P.; Zhang, W.; Nagi, C.; Sikora, A.G.; Rowley, D.; Putluri, N.; Zhang, X.H.; Karanam, B.; Mani, S.A.; Sreekumar, A. UDP-glucose 6-dehydrogenase regulates hyaluronic acid production and promotes breast cancer progression (2020), Oncogene, 39, 3089-3101 .